Intersection of vitamin D signaling and the arachidonic acid–thromboxane pathway in AD
Molecular insights into the role of vitamin D in atopic dermatitis: pathogenesis, diagnosis, and emerging therapies. Pengyue Liu, et al. Front Immunol. 2026 Mar 30;17(NA). PMC13071507, F2

Intersection of vitamin D signaling and the arachidonic acid–thromboxane pathway in AD. This schematic illustrates the conceptual interaction between vitamin D signaling and the arachidonic acid–thromboxane pathway in the pathogenesis of AD. Arachidonic acid is metabolized via cyclooxygenase (COX) to generate thromboxane A2 (TXA2), a lipid mediator that promotes vasoconstriction, endothelial activation, and Th2-skewed inflammation. Elevated TXA2 levels in early life have been associated with increased AD risk and enhanced type 2 immune responses. In parallel, ultraviolet B (UVB)–induced vitamin D synthesis leads to formation of 1,25(OH)2D, which activates the vitamin D receptor (VDR). VDR signaling may suppress excessive TXA2 production or related inflammatory amplification pathways. Thus, adequate vitamin D signaling may counterbalance eicosanoid-driven inflammation, whereas vitamin D deficiency may permit enhanced TXA2-mediated immune activation. The diagram highlights a regulatory equilibrium between lipid mediator–driven inflammation and vitamin D–dependent immune modulation in AD
